Reaction catalysed:
- corticosterone + 2 reduced [adrenodoxin] + O2 + 2 H(+) = 18-hydroxycorticosterone + 2 oxidized [adrenodoxin] + H2O
Rhea reactions: corticosterone + 2 reduced [adrenodoxin] + O2 + 2 H(+) = 18-hydroxycorticosterone + 2 oxidized [adrenodoxin] + H2O (RHEA:11872)
Cofactors recorded on its proteins: heme (7)
Pathways recorded on its proteins:
- Steroid biosynthesis (4)
- Steroid biosynthesis; glucocorticoid biosynthesis (3)
- Steroid hormone biosynthesis (3)

Swiss-Prot proteins (7 in 7 organisms):
- Bos taurus (Bovine): CYP11B1 (P15150)
- Homo sapiens (Human): CYP11B2 (P19099)
- Mesocricetus auratus (Golden hamster): CYP11B2 (Q64658)
- Mus musculus (Mouse): Cyp11b2 (P15539)
- Ovis aries (Sheep): CYP11B1 (P51663)
- Rattus norvegicus (Rat): Cyp11b2 (P30099)
- Sus scrofa (Pig): CYP11B1 (Q29552)

This is EC 1.14.15.5, corticosterone 18-monooxygenase.
Other names: corticosterone 18-hydroxylase; corticosterone methyl oxidase
Class: Oxidoreductases (EC 1.-.-.-) > Acting on paired donors, with incorporation or reduction of molecular oxygen. The oxygen incorporated need not be derived from O2 (EC 1.14.-.-) > With reduced iron-sulfur protein as one donor, and incorporation of one atom of oxygen (EC 1.14.15.-)
